Curated chemical-gene interactions, Comparative Toxicogenomics Database
Organism: Rattus norvegicus

Interactions in context:
- Pregnenolone inhibits the reaction [the compound binds to CHRM1 protein] (PMID 15900516)
- Progesterone inhibits the reaction [the compound binds to CHRM1 protein] (PMID 15900516)
- Pregnenolone inhibits the reaction [the compound binds to CHRM3 protein] (PMID 15900516)
- Progesterone inhibits the reaction [the compound binds to CHRM3 protein] (PMID 15900516)

Effects on cell and tissue processes:
- the compound results in increased G protein-coupled acetylcholine receptor signaling pathway, in Heart, Cell-Free System (PMID 11750078)

Compound: Quinuclidinyl Benzilate (MeSH D011813)
